Ligand: SCH 58261
Type: synthetic organic

Targets:
A1 receptor [ADORA1] (antagonist; pKi 6.1-6.3; human; PMID 8300561, 9933143, 16518376)
A2A receptor [ADORA2A] (antagonist; pKi 8.3-9.2; human; PMID 9933143, 9920286, 9179373)
A2B receptor [ADORA2B] (antagonist; pKi 6.0-6.5; human; PMID 11093773, 16518376)
A3 receptor [ADORA3] (antagonist, selective; pKi 5.9; human; PMID 16518376)